Reaction catalysed:
- (8Z,11Z,14Z)-eicosatrienoyl-CoA + 2 Fe(II)-[cytochrome b5] + O2 + 2 H(+) = (5Z,8Z,11Z,14Z)-eicosatetraenoyl-CoA + 2 Fe(III)-[cytochrome b5] + 2 H2O
- (8Z,11Z,14Z,17Z)-eicosatetraenoyl-CoA + 2 Fe(II)-[cytochrome b5] + O2 + 2 H(+) = (5Z,8Z,11Z,14Z,17Z)-eicosapentaenoyl-CoA + 2 Fe(III)-[cytochrome b5] + 2 H2O
Rhea reactions: (8Z,11Z,14Z,17Z)-eicosatetraenoyl-CoA + 2 Fe(II)-[cytochrome b5] + O2 + 2 H(+) = (5Z,8Z,11Z,14Z,17Z)-eicosapentaenoyl-CoA + 2 Fe(III)-[cytochrome b5] + 2 H2O (RHEA:46420); (8Z,11Z,14Z)-eicosatrienoyl-CoA + 2 Fe(II)-[cytochrome b5] + O2 + 2 H(+) = (5Z,8Z,11Z,14Z)-eicosatetraenoyl-CoA + 2 Fe(III)-[cytochrome b5] + 2 H2O (RHEA:46424)
Pathways recorded on its proteins:
- Lipid metabolism; polyunsaturated fatty acid biosynthesis (8)

Swiss-Prot proteins (8 in 7 organisms):
- Caenorhabditis elegans: fat-4 (G5EG11)
- Danio rerio (Zebrafish) (Brachydanio rerio): fads2 (Q9DEX7)
- Homo sapiens (Human): FADS1 (O60427)
- Mus musculus (Mouse): Fads1 (Q920L1)
- Papio anubis (Olive baboon): FADS1 (A4UVI1)
- Rattus norvegicus (Rat): Fads1 (Q920R3)
- Siganus canaliculatus (White-spotted spinefoot) (Chaetodon canaliculatus): fad1 (B2KKL4), fad2 (D8X2C5)

This is EC 1.14.19.44, acyl-CoA (8-3)-desaturase.
Other names: acyl-CoA 5-desaturase (methylene-interrupted)
Class: Oxidoreductases (EC 1.-.-.-) > Acting on paired donors, with incorporation or reduction of molecular oxygen. The oxygen incorporated need not be derived from O2 (EC 1.14.-.-) > With oxidation of a pair of donors resulting in the reduction of molecular oxygen to two molecules of water (EC 1.14.19.-)
Comments:
- The enzyme introduces a cis double bond at carbon 5 of acyl-CoAs that contain a double bond at position 8.
- The enzymes from algae, mosses, mammals and the protozoan Leishmania major catalyze the desaturation of dihomo-gamma-linoleate ((8Z,11Z,14Z)-icosa-8,11,14-trienoate) and (8Z,11Z,14Z,17Z)-icosa-8,11,14,17-tetraenoate to generate arachidonate and (5Z,8Z,11Z,14Z,17Z)-icosa-5,8,11,14,17-pentaenoate, respectively.
- The enzyme contains a cytochrome b5 domain that acts as the direct electron donor to the desaturase active site and does not require an external cytochrome. cf. EC 1.14.19.37.
